Compound: Malonyl-[acp] methyl ester
KEGG compound C19673
Also called: Malonyl-[acyl-carrier protein] methyl ester

Properties:
* Formula: C4H5O3SR

Reactions:
* S-Adenosyl-L-methionine + Malonyl-[acyl-carrier protein] <=> S-Adenosyl-L-homocysteine + Malonyl-[acp] methyl ester (R09543, EC 2.1.1.197)
* Malonyl-[acp] methyl ester + Malonyl-[acyl-carrier protein] <=> 3-Ketoglutaryl-[acp] methyl ester + CO2 + Acyl-carrier protein (R10115, EC 2.3.1.179, 2.3.1.41)

Pathways:
* Biotin metabolism (map00780)
* Metabolic pathways (map01100)
* Biosynthesis of cofactors (map01240)

Modules:
* Pimeloyl-ACP biosynthesis, BioC-BioH pathway, malonyl-ACP => pimeloyl-ACP (M00572)

Cross-references:
* PubChem: 135626141
